APP: pathway-derived functional interactions
Reactome functional interaction network. Organism: Homo sapiens.

- APP acts on [activation] MAPK10, MAPK8, MAPK9, NFKB2, RELA.
- APP acts on [catalysis] CACNA1C, CACNA1D, CACNA1F, CACNA1S, CACNB1, CACNB2.
- APP acts on and is acted on by [activation, catalysis, same complex, shared input] FAM20C.
- APP acts on and is acted on by [activation, expression control] NFKB1.
- APP inhibits (-) [inhibition] F9.
- APP is acted on by [activation, catalysis] ADAM10.
- APP is acted on by [activation] CASP6, CASP8, FAM20A, KIAA1149.
- APP is acted on by [catalysis, shared input] CYSLTR1, CYSLTR2.
- APP is acted on by [catalysis] APH1A, APH1B, BACE1, HTRA2, NCSTN, PSEN1, PSEN2, PSENEN, TSPAN14, TSPAN15, TSPAN33, TSPAN5.
- APP is acted on by [expression control] BATF, BCL11A, BCL3, CTCF, EBF1, EP300, IRF4, JUN, JUND, MEF2A, MEF2C, PAX5, POU2F2, RAD21, RXRA, SP1, SPI1, SRF, STAT3, TCF12, USF1, USF2.
- APP is functionally linked, without direction, to [same complex, shared input] AGER, AP4B1, AP4E1, AP4M1, AP4S1, APBA1, APBA2, APBA3, BAG6, CHRNA7, FPR2, GET3, GET4, GNA11, GNA14, GNA15, GNAI1, GNAI2, GNAI3, GNAQ, GNAT3, GNB1, GNG2, GPC1, KAT5, KLC1, KLC2, KLC3, KLC4, MAPK1, MAPK3, NGFR, NLRP3, SGTA, SORL1, UBL4A.
- APP is functionally linked, without direction, to [shared input] HSP90AB1, SUGT1.
- APP is inhibited by (-) [inhibition] GPSM1, GPSM3.